(24E)-3alpha,7alpha-dihydroxy-5beta-cholest-24-enoyl-CoA (cpd22727) in ModelSEED biochemistry

formula C48H74N7O19P3S, charge -4, mass 1181.0; SMILES C/C(=C\CC[C@@H](C)[C@H]1CC[C@H]2[C@@H]3[C@H](O)C[C@@H]4C[C@H](O)CC[C@]4(C)[C@H]3CC[C@]12C)C(=O)SCCNC(=O)CCNC(=O)[C@H](O)C(C)(C)COP(=O)([O-])OP(=O)([O-])OC[C@H]1O[C@@H](n2cnc3c(N)ncnc32)[C@H](O)[C@@H]1OP(=O)([O-])[O-]; InChIKey SEBZZAWTQNNGPK-RDYMGNODSA-J

MetaCyc CPD-10589

Formed in:
- (25S)-3alpha,7alpha-Dihydroxy-5beta-cholestanoyl-CoA + Acceptor <=> (24E)-3alpha,7alpha-dihydroxy-5beta-cholest-24-enoyl-CoA + Donor-H2 (rxn25883)
Consumed in:
- H2O + (24E)-3alpha,7alpha-dihydroxy-5beta-cholest-24-enoyl-CoA <=> (24R,25R)-3alpha,7alpha,24-trihydroxy-5beta-cholestanoyl CoA (rxn25885, EC 4.2.1.107)